Experimental Subsystems (pathway) (part 2 of 2)

ModelSEED model template for Gram-negative bacteria, version 7. Each reaction is followed by the functional roles that bring it into a model.

24 CDPglycerol + Diglucosyl-1,2 dipalmitoylglycerol <=> 24 CMP + 24 H+ + Palmitoyllipoteichoic acid (n=24), linked, unsubstituted (rxn10289; conditional)
  requires: CDP-glycerol:poly(glycerophosphate) glycerophosphotransferase (EC 2.7.8.12)
24 UDP-N-acetylglucosamine + Palmitoyllipoteichoic acid (n=24), linked, unsubstituted <=> 24 UDP + Palmitoyllipoteichoic acid (n=24), linked, N-acetyl-D-glucosamine (rxn10307; conditional)
  requires: Undecaprenyl-phosphate N-acetylglucosaminyl 1-phosphate transferase (EC 2.7.8.-) OR Undecaprenyl-phosphate alpha-N-acetylglucosaminyl 1-phosphate transferase (EC 2.7.8.33)
24 CDPglycerol + Diglucosyl-1,2 dimyristoylglycerol <=> 24 CMP + 24 H+ + Myristoyllipoteichoic acid (n=24), linked, unsubstituted (rxn10290; conditional)
  requires: CDP-glycerol:poly(glycerophosphate) glycerophosphotransferase (EC 2.7.8.12)
24 UDP-N-acetylglucosamine + Myristoyllipoteichoic acid (n=24), linked, unsubstituted <=> 24 UDP + Myristoyllipoteichoic acid (n=24), linked, N-acetyl-D-glucosamine (rxn10308; conditional)
  requires: Undecaprenyl-phosphate N-acetylglucosaminyl 1-phosphate transferase (EC 2.7.8.-) OR Undecaprenyl-phosphate alpha-N-acetylglucosaminyl 1-phosphate transferase (EC 2.7.8.33)
24 CDPglycerol + Diglucosyl-1,2 distearoylglycerol <=> 24 CMP + 24 H+ + Stearoyllipoteichoic acid (n=24), linked, unsubstituted (rxn10291; conditional)
  requires: CDP-glycerol:poly(glycerophosphate) glycerophosphotransferase (EC 2.7.8.12)
24 UDP-N-acetylglucosamine + Stearoyllipoteichoic acid (n=24), linked, unsubstituted <=> 24 UDP + Stearoyllipoteichoic acid (n=24), linked, N-acetyl-D-glucosamine (rxn10309; conditional)
  requires: Undecaprenyl-phosphate N-acetylglucosaminyl 1-phosphate transferase (EC 2.7.8.-) OR Undecaprenyl-phosphate alpha-N-acetylglucosaminyl 1-phosphate transferase (EC 2.7.8.33)
24 CDPglycerol + Diglucosyl-1,2 diisoheptadecanoylglycerol <=> 24 CMP + 24 H+ + Isoheptadecanoyllipoteichoic acid (n=24), linked, unsubstituted (rxn10292; conditional)
  requires: CDP-glycerol:poly(glycerophosphate) glycerophosphotransferase (EC 2.7.8.12)
24 UDP-N-acetylglucosamine + Isoheptadecanoyllipoteichoic acid (n=24), linked, unsubstituted <=> 24 UDP + Isoheptadecanoyllipoteichoic acid (n=24), linked, N-acetyl-D-glucosamine (rxn10310; conditional)
24 CDPglycerol + Diglucosyl-1,2 dianteisoheptadecanoylglycerol <=> 24 CMP + 24 H+ + Anteisoheptadecanoyllipoteichoic acid (n=24), linked, unsubstituted (rxn10293; conditional)
  requires: CDP-glycerol:poly(glycerophosphate) glycerophosphotransferase (EC 2.7.8.12)
24 UDP-N-acetylglucosamine + Anteisoheptadecanoyllipoteichoic acid (n=24), linked, unsubstituted <=> 24 UDP + Anteisoheptadecanoyllipoteichoic acid (n=24), linked, N-acetyl-D-glucosamine (rxn10311; conditional)
24 CDPglycerol + Diglucosyl-1,2 diisotetradecanoylglycerol <=> 24 CMP + 24 H+ + Isotetradecanoyllipoteichoic acid (n=24), linked, unsubstituted (rxn10294; conditional)
  requires: CDP-glycerol:poly(glycerophosphate) glycerophosphotransferase (EC 2.7.8.12)
24 UDP-N-acetylglucosamine + Isotetradecanoyllipoteichoic acid (n=24), linked, unsubstituted <=> 24 UDP + Isotetradecanoyllipoteichoic acid (n=24), linked, N-acetyl-D-glucosamine (rxn10312; conditional)
  requires: Undecaprenyl-phosphate N-acetylglucosaminyl 1-phosphate transferase (EC 2.7.8.-) OR Undecaprenyl-phosphate alpha-N-acetylglucosaminyl 1-phosphate transferase (EC 2.7.8.33)
24 CDPglycerol + Diglucosyl-1,2 diisopentadecanoylglycerol <=> 24 CMP + 24 H+ + Isopentadecanoyllipoteichoic acid (n=24), linked, unsubstituted (rxn10295; conditional)
  requires: CDP-glycerol:poly(glycerophosphate) glycerophosphotransferase (EC 2.7.8.12)
24 UDP-N-acetylglucosamine + Isopentadecanoyllipoteichoic acid (n=24), linked, unsubstituted <=> 24 UDP + Isopentadecanoyllipoteichoic acid (n=24), linked, N-acetyl-D-glucosamine (rxn10313; conditional)
  requires: Undecaprenyl-phosphate N-acetylglucosaminyl 1-phosphate transferase (EC 2.7.8.-) OR Undecaprenyl-phosphate alpha-N-acetylglucosaminyl 1-phosphate transferase (EC 2.7.8.33)
24 CDPglycerol + Diglucosyl-1,2 dianteisopentadecanoylglycerol <=> 24 CMP + 24 H+ + Anteisopentadecanoyllipoteichoic acid (n=24), linked, unsubstituted (rxn10296; conditional)
  requires: CDP-glycerol:poly(glycerophosphate) glycerophosphotransferase (EC 2.7.8.12)
24 UDP-N-acetylglucosamine + Anteisopentadecanoyllipoteichoic acid (n=24), linked, unsubstituted <=> 24 UDP + Anteisopentadecanoyllipoteichoic acid (n=24), linked, N-acetyl-D-glucosamine (rxn10314; conditional)
  requires: Undecaprenyl-phosphate N-acetylglucosaminyl 1-phosphate transferase (EC 2.7.8.-) OR Undecaprenyl-phosphate alpha-N-acetylglucosaminyl 1-phosphate transferase (EC 2.7.8.33)
24 CDPglycerol + Diglucosyl-1,2 diisohexadecanoylglycerol <=> 24 CMP + 24 H+ + Isohexadecanoyllipoteichoic acid (n=24), linked, unsubstituted (rxn10297; conditional)
  requires: CDP-glycerol:poly(glycerophosphate) glycerophosphotransferase (EC 2.7.8.12)
24 UDP-N-acetylglucosamine + Isohexadecanoyllipoteichoic acid (n=24), linked, unsubstituted <=> 24 UDP + Isohexadecanoyllipoteichoic acid (n=24), linked, N-acetyl-D-glucosamine (rxn10315; conditional)
  requires: Undecaprenyl-phosphate N-acetylglucosaminyl 1-phosphate transferase (EC 2.7.8.-) OR Undecaprenyl-phosphate alpha-N-acetylglucosaminyl 1-phosphate transferase (EC 2.7.8.33)
NAD + 6-Phospho-D-gluconate => NADH + CO2 + D-Ribulose5-phosphate (rxn11040; conditional)
  requires: 6-phosphogluconate dehydrogenase, decarboxylating (EC 1.1.1.44)
S-Adenosyl-L-methionine + Tetrahydropteroyltri-L-glutamate => S-Adenosyl-homocysteine + H+ + 5-Methyltetrahydropteroyltri-L-glutamate (rxn11944; conditional)
  requires: 5-methyltetrahydropteroyltriglutamate--homocysteine methyltransferase (EC 2.1.1.14)
H2O + ala-L-asp-L <=> L-Alanine + L-Aspartate (rxn12633; conditional)
  requires: Methionine aminopeptidase (EC 3.4.11.18) OR Cytosol aminopeptidase PepA (EC 3.4.11.1) OR Aminopeptidase YpdF (MP-, MA-, MS-, AP-, NP- specific) OR Membrane alanine aminopeptidase N (EC 3.4.11.2) OR Aminoacyl-histidine dipeptidase (Peptidase D) (EC 3.4.13.3) OR Isoaspartyl aminopeptidase (EC 3.4.19.5) OR Peptidase B (EC 3.4.11.23) OR Asp-X dipeptidase
L-Alanine [extracellular] + Na+ [extracellular] <=> L-Alanine [cytosol] + Na+ [cytosol] (rxn05215; conditional)
  requires: Sodium:alanine symporter family protein
H+ [cytosol] + Na+ [extracellular] <=> H+ [extracellular] + Na+ [cytosol] (rxn05209; conditional)
  requires: Na(+) H(+) antiporter subunit G (TC 2.A.63.1.3) OR sodium/hydrogen exchanger family protein OR Na(+) H(+) antiporter subunit F (TC 2.A.63.1.3) OR Na(+) H(+) antiporter subunit A (TC 2.A.63.1.3) OR Na(+) H(+) antiporter subunit B (TC 2.A.63.1.3) OR NA+/H+ antiporter NapA OR Na+/H+ antiporter NhaA type OR Na(+) H(+) antiporter subunit C (TC 2.A.63.1.3) OR Na+/H+ antiporter OR Na(+) H(+) antiporter subunit D (TC 2.A.63.1.3) OR Na(+) H(+) antiporter subunit E (TC 2.A.63.1.3) OR Na+/H+ antiporter NhaP OR Na+/H+ antiporter NhaA OR Na+/H+ antiporter NhaD and related arsenite permeases OR NhaP-type Na+/H+ or K+/H+ antiporter OR Na+/H+ antiporter, CPA1 family OR probable Na+/H+ antiporter, CPA1 family OR sodium/proton antiporter OR plasma membrane sodium ion/proton antiporter Sod2 OR Na+/H+ antiporter family protein OR Na+/H+ antiporter Nhas3 OR Na+/H+-exchanging protein (Na+/H+ antiporter) OR probable Na/H+ antiporter OR Na(+) H(+) antiporter subunit G (TC 2.A.63.1.2) OR Multisubunit Na+/H+ antiporter, MnhC subunit OR Na+/H+ antiporter precursor OR NapA-2 Na+/H+ antiporter OR Na(+) H(+) antiporter subunit D (TC 2.A.63.1.2) OR Multisubunit-sodium/proton-antiporter-like complex, protein F OR Multisubunit-sodium/proton-antiporter-like complex, protein X OR Na+/H+ antiporter subunit OR putative Na+/H+ antiporter subunit OR Na(+) H(+) antiporter subunit E (TC 2.A.63.1.2) OR Na+/H+ antiporter, ortholog YQKI B.subtilis OR Na(+) H(+) antiporter subunit F (TC 2.A.63.1.2) OR Na+ or Li+/H+ antiporter NhaB OR Inner membrane protein YrbG, predicted calcium/sodium:proton antiporter OR Multisubunit-sodium/proton-antiporter-like complex, protein D OR Na(+) H(+) antiporter subunit B (TC 2.A.63.1.2) OR NA+/H+ antiporter (napA), putative OR Multisubunit-sodium/proton-antiporter-like complex, protein B OR Multisubunit-sodium/proton-antiporter-like complex, protein C OR Putative multicomponent Na+:H+ antiporter subunit B OR Na(+) H(+) antiporter subunit C (TC 2.A.63.1.2) OR COG1757: Na+/H+ antiporter OR Na+/H+ antiporter involved in sodium and potassium efflux through the plasma membrane OR Putative multicomponent Na+:H+ antiporter subunit C OR Multisubunit-sodium/proton-antiporter-like complex, protein E OR Na+/H+ antiporter NhaD and related arsenite permeases-like OR NhaC, Na+/H+ antiporter OR Na+/H+ antiporter NhaC OR multisubunit Na+/H+ antiporter, MnhB subunit OR Multisubunit Na+/H+ antiporter, MnhF subunit OR Na+/H+ antiporter NhaB OR Na+/H+ antiporter NhaD type OR Na+/H+ antiporter MnhB subunit-related protein OR Na(+) H(+) antiporter subunit A (TC 2.A.63.1.2) OR Na+/H+ antiporter NapA-like protein OR Na+/H+ antiporter cdu2 OR Multisubunit-sodium/proton-antiporter-like complex, protein G OR putative Na+/H+ antiporter OR Na+/H+ antiporter-like protein OR Na+/H+ antiporter, putative OR Na+/H+ antiporter, NhaP family OR NhaP-type Na+/H+ and K+/H+ antiporter OR putative sodium/proton antiporter OR probable sodium/proton antiporter OR NhaP-type Na+/H+ and K+/H+ antiporters
L-Glutamate [extracellular] + Na+ [extracellular] <=> L-Glutamate [cytosol] + Na+ [cytosol] (rxn05298; conditional)
  requires: Sodium/glutamate symport protein OR Proton/sodium-glutamate symport protein OR Sodium/glutamate symporter
L-Glutamate + H+ + L-3-Cyanoalanine => H2O + CO2 + gamma-Glutamyl-3-aminopropiononitrile (rxn02792; conditional)
  requires: Gamma-glutamyltranspeptidase (EC 2.3.2.2)
H2O + gly-glu-L <=> L-Glutamate + Glycine (rxn12634; conditional)
  requires: Methionine aminopeptidase (EC 3.4.11.18) OR Cytosol aminopeptidase PepA (EC 3.4.11.1) OR Aminopeptidase YpdF (MP-, MA-, MS-, AP-, NP- specific) OR Membrane alanine aminopeptidase N (EC 3.4.11.2) OR Aminoacyl-histidine dipeptidase (Peptidase D) (EC 3.4.13.3) OR Isoaspartyl aminopeptidase (EC 3.4.19.5) OR Peptidase B (EC 3.4.11.23) OR Asp-X dipeptidase
H2O + Gly-Met <=> Glycine + L-Methionine (rxn12635; conditional)
  requires: Methionine aminopeptidase (EC 3.4.11.18) OR Cytosol aminopeptidase PepA (EC 3.4.11.1) OR Aminopeptidase YpdF (MP-, MA-, MS-, AP-, NP- specific) OR Membrane alanine aminopeptidase N (EC 3.4.11.2) OR Aminoacyl-histidine dipeptidase (Peptidase D) (EC 3.4.13.3) OR Isoaspartyl aminopeptidase (EC 3.4.19.5) OR Peptidase B (EC 3.4.11.23) OR Asp-X dipeptidase
H2O + H+ + met-L-ala-L <=> L-Alanine + L-Methionine (rxn12636; conditional)
  requires: Methionine aminopeptidase (EC 3.4.11.18) OR Cytosol aminopeptidase PepA (EC 3.4.11.1) OR Aminopeptidase YpdF (MP-, MA-, MS-, AP-, NP- specific) OR Membrane alanine aminopeptidase N (EC 3.4.11.2) OR Aminoacyl-histidine dipeptidase (Peptidase D) (EC 3.4.13.3) OR Isoaspartyl aminopeptidase (EC 3.4.19.5) OR Peptidase B (EC 3.4.11.23) OR Asp-X dipeptidase
H2O + L-alanylglycine <=> Glycine + L-Alanine (rxn12641; conditional)
  requires: Methionine aminopeptidase (EC 3.4.11.18) OR Cytosol aminopeptidase PepA (EC 3.4.11.1) OR Aminopeptidase YpdF (MP-, MA-, MS-, AP-, NP- specific) OR Membrane alanine aminopeptidase N (EC 3.4.11.2) OR Aminoacyl-histidine dipeptidase (Peptidase D) (EC 3.4.13.3) OR Isoaspartyl aminopeptidase (EC 3.4.19.5) OR Peptidase B (EC 3.4.11.23) OR Asp-X dipeptidase
H2O + Ala-His <=> L-Alanine + L-Histidine (rxn12642; conditional)
  requires: Methionine aminopeptidase (EC 3.4.11.18) OR Cytosol aminopeptidase PepA (EC 3.4.11.1) OR Aminopeptidase YpdF (MP-, MA-, MS-, AP-, NP- specific) OR Membrane alanine aminopeptidase N (EC 3.4.11.2) OR Aminoacyl-histidine dipeptidase (Peptidase D) (EC 3.4.13.3) OR Isoaspartyl aminopeptidase (EC 3.4.19.5) OR Peptidase B (EC 3.4.11.23) OR Asp-X dipeptidase
H2O + gly-asp-L <=> Glycine + L-Aspartate (rxn12637; conditional)
  requires: Methionine aminopeptidase (EC 3.4.11.18) OR Cytosol aminopeptidase PepA (EC 3.4.11.1) OR Aminopeptidase YpdF (MP-, MA-, MS-, AP-, NP- specific) OR Membrane alanine aminopeptidase N (EC 3.4.11.2) OR Aminoacyl-histidine dipeptidase (Peptidase D) (EC 3.4.13.3) OR Isoaspartyl aminopeptidase (EC 3.4.19.5) OR Peptidase B (EC 3.4.11.23) OR Asp-X dipeptidase
L-Aspartate [extracellular] + H+ [extracellular] <=> L-Aspartate [cytosol] + H+ [cytosol] (rxn05217; conditional)
  requires: Glutamate-aspartate carrier protein OR Proton/aspartate symporter OR Proton/glutamate symporter OR Aspartate-proton symporter OR Proton/aspartate symport protein
H2O + gly-pro-L => Glycine + L-Proline (rxn12638; conditional)
  requires: Methionine aminopeptidase (EC 3.4.11.18) OR Cytosol aminopeptidase PepA (EC 3.4.11.1) OR Aminopeptidase YpdF (MP-, MA-, MS-, AP-, NP- specific) OR Membrane alanine aminopeptidase N (EC 3.4.11.2) OR Aminoacyl-histidine dipeptidase (Peptidase D) (EC 3.4.13.3) OR Isoaspartyl aminopeptidase (EC 3.4.19.5) OR Peptidase B (EC 3.4.11.23) OR Asp-X dipeptidase
H2O + Ala-Gln <=> L-Alanine + L-Glutamine (rxn12639; conditional)
  requires: Cytosol aminopeptidase PepA (EC 3.4.11.1) OR Aminopeptidase YpdF (MP-, MA-, MS-, AP-, NP- specific) OR Membrane alanine aminopeptidase N (EC 3.4.11.2) OR Peptidase B (EC 3.4.11.23)
H2O + ala-L-glu-L <=> L-Glutamate + L-Alanine (rxn12640; conditional)
  requires: Methionine aminopeptidase (EC 3.4.11.18) OR Cytosol aminopeptidase PepA (EC 3.4.11.1) OR Aminopeptidase YpdF (MP-, MA-, MS-, AP-, NP- specific) OR Membrane alanine aminopeptidase N (EC 3.4.11.2) OR Aminoacyl-histidine dipeptidase (Peptidase D) (EC 3.4.13.3) OR Isoaspartyl aminopeptidase (EC 3.4.19.5) OR Peptidase B (EC 3.4.11.23) OR Asp-X dipeptidase
H2O + Ala-Leu => L-Alanine + L-Leucine (rxn12643; conditional)
  requires: Methionine aminopeptidase (EC 3.4.11.18) OR Cytosol aminopeptidase PepA (EC 3.4.11.1) OR Aminopeptidase YpdF (MP-, MA-, MS-, AP-, NP- specific) OR Membrane alanine aminopeptidase N (EC 3.4.11.2) OR Aminoacyl-histidine dipeptidase (Peptidase D) (EC 3.4.13.3) OR Isoaspartyl aminopeptidase (EC 3.4.19.5) OR Peptidase B (EC 3.4.11.23) OR Asp-X dipeptidase
H+ [extracellular] + L-Leucine [extracellular] <=> H+ [cytosol] + L-Leucine [cytosol] (rxn05243; conditional)
  requires: Branched-chain amino acid transport system carrier protein OR branched-chain amino acid transport
H2O + ala-L-Thr-L <=> L-Alanine + L-Threonine (rxn12644; conditional)
  requires: Methionine aminopeptidase (EC 3.4.11.18) OR Cytosol aminopeptidase PepA (EC 3.4.11.1) OR Aminopeptidase YpdF (MP-, MA-, MS-, AP-, NP- specific) OR Membrane alanine aminopeptidase N (EC 3.4.11.2) OR Aminoacyl-histidine dipeptidase (Peptidase D) (EC 3.4.13.3) OR Isoaspartyl aminopeptidase (EC 3.4.19.5) OR Peptidase B (EC 3.4.11.23) OR Asp-X dipeptidase
H2O + gly-asn-L <=> Glycine + L-Asparagine (rxn12645; conditional)
  requires: Methionine aminopeptidase (EC 3.4.11.18) OR Cytosol aminopeptidase PepA (EC 3.4.11.1) OR Aminopeptidase YpdF (MP-, MA-, MS-, AP-, NP- specific) OR Membrane alanine aminopeptidase N (EC 3.4.11.2) OR Aminoacyl-histidine dipeptidase (Peptidase D) (EC 3.4.13.3) OR Isoaspartyl aminopeptidase (EC 3.4.19.5) OR Peptidase B (EC 3.4.11.23) OR Asp-X dipeptidase
H+ [extracellular] + L-Asparagine [extracellular] <=> H+ [cytosol] + L-Asparagine [cytosol] (rxn05508; conditional)
  requires: L-asparagine permease
H2O + Gly-Gln <=> Glycine + L-Glutamine (rxn12646; conditional)
  requires: Methionine aminopeptidase (EC 3.4.11.18) OR Cytosol aminopeptidase PepA (EC 3.4.11.1) OR Aminopeptidase YpdF (MP-, MA-, MS-, AP-, NP- specific) OR Membrane alanine aminopeptidase N (EC 3.4.11.2) OR Aminoacyl-histidine dipeptidase (Peptidase D) (EC 3.4.13.3) OR Isoaspartyl aminopeptidase (EC 3.4.19.5) OR Peptidase B (EC 3.4.11.23) OR Asp-X dipeptidase
H2O + Gly-Cys <=> Glycine + L-Cysteine (rxn12844; conditional)
  requires: Methionine aminopeptidase (EC 3.4.11.18) OR Cytosol aminopeptidase PepA (EC 3.4.11.1) OR Aminopeptidase YpdF (MP-, MA-, MS-, AP-, NP- specific) OR Membrane alanine aminopeptidase N (EC 3.4.11.2) OR Aminoacyl-histidine dipeptidase (Peptidase D) (EC 3.4.13.3) OR Isoaspartyl aminopeptidase (EC 3.4.19.5) OR Peptidase B (EC 3.4.11.23) OR Asp-X dipeptidase
Succinate + H+ + Cystathionine <=> L-Cysteine + O-Succinyl-L-homoserine (rxn01816; conditional)
  requires: Cystathionine gamma-synthase (EC 2.5.1.48)
H2O + Gly-Leu <=> Glycine + L-Leucine (rxn12845; conditional)
  requires: Methionine aminopeptidase (EC 3.4.11.18) OR Cytosol aminopeptidase PepA (EC 3.4.11.1) OR Aminopeptidase YpdF (MP-, MA-, MS-, AP-, NP- specific) OR Membrane alanine aminopeptidase N (EC 3.4.11.2) OR Aminoacyl-histidine dipeptidase (Peptidase D) (EC 3.4.13.3) OR Isoaspartyl aminopeptidase (EC 3.4.19.5) OR Peptidase B (EC 3.4.11.23) OR Asp-X dipeptidase
H2O + Gly-Phe <=> Glycine + L-Phenylalanine (rxn12846; conditional)
  requires: Methionine aminopeptidase (EC 3.4.11.18) OR Cytosol aminopeptidase PepA (EC 3.4.11.1) OR Aminopeptidase YpdF (MP-, MA-, MS-, AP-, NP- specific) OR Membrane alanine aminopeptidase N (EC 3.4.11.2) OR Aminoacyl-histidine dipeptidase (Peptidase D) (EC 3.4.13.3) OR Isoaspartyl aminopeptidase (EC 3.4.19.5) OR Peptidase B (EC 3.4.11.23) OR Asp-X dipeptidase
H2O + Gly-Tyr <=> Glycine + L-Tyrosine (rxn12847; conditional)
  requires: Methionine aminopeptidase (EC 3.4.11.18) OR Cytosol aminopeptidase PepA (EC 3.4.11.1) OR Aminopeptidase YpdF (MP-, MA-, MS-, AP-, NP- specific) OR Membrane alanine aminopeptidase N (EC 3.4.11.2) OR Aminoacyl-histidine dipeptidase (Peptidase D) (EC 3.4.13.3) OR Isoaspartyl aminopeptidase (EC 3.4.19.5) OR Peptidase B (EC 3.4.11.23) OR Asp-X dipeptidase
ATP + L-Tyrosine + L-Cysteine + 1-deoxy-D-xylulose5-phosphate => H2O + CO2 + PPi + AMP + L-Alanine + 2 H+ + 4-Methyl-5--2-phosphoethyl-thiazole + 4-Hydroxy-benzylalcohol (rxn09310; conditional)
H2O [cytosol] + ATP [cytosol] + Xylose [extracellular] => ADP [cytosol] + Phosphate [cytosol] + H+ [cytosol] + Xylose [cytosol] (rxn05167; conditional)
  requires: D-xylose transport ATP-binding protein XylG AND Xylose ABC transporter, periplasmic xylose-binding protein XylF AND Xylose ABC transporter, permease protein XylH AND Xylose ABC transporter, permease protein 2 AND Xylose ABC transporter, permease component 2 AND Xylose ABC transporter permease protein AND Xylose ABC transporter, substrate-binding component AND D-xylose ABC transporter, ATP-binding protein XylG AND D-xylose ABC transporter, substrate-binding protein XylF AND Xylose ABC transporter, ATP-binding component AND D-xylose ABC transporter, permease protein XylH AND Xylose ABC transporter, permease component AND Xylose ABC transporter, permease protein 1
H+ [extracellular] + Xylose [extracellular] <=> H+ [cytosol] + Xylose [cytosol] (rxn05671; conditional)
  requires: Arabinose-proton symporter OR Xyloside transporter XynT OR (D-xylose proton-symporter XylT AND D-xylose proton-symporter XylE)
H2O [cytosol] + ATP [cytosol] + Ni2+ [extracellular] => ADP [cytosol] + Phosphate [cytosol] + H+ [cytosol] + Ni2+ [cytosol] (rxn05174; conditional)
  requires: HoxN/HupN/NixA family nickel/cobalt transporter OR (Nickel ABC transporter, permease protein NikB (TC 3.A.1.5.3) AND Nickel ABC transporter, permease protein NikC2 (TC 3.A.1.5.3) AND Nickel ABC transporter, substrate-binding protein NikA (TC 3.A.1.5.3) AND Nickel transport ATP-binding protein nikE2 (TC 3.A.1.5.3) AND ABC transporter, ATP-binding protein (cluster 5, nickel/peptides/opines) AND Nickel ABC transporter, ATP-binding protein NikE2 (TC 3.A.1.5.3) AND Nickel ABC transporter, periplasmic nickel-binding protein NikA (TC 3.A.1.5.3) AND Nickel transport system permease protein nikC (TC 3.A.1.5.3) AND Nickel ABC transporter, ATP-binding protein NikE (TC 3.A.1.5.3) AND Nickel ABC transporter, permease protein NikB2 (TC 3.A.1.5.3) AND ABC transporter, permease protein 1 MA0842 (cluster 5, nickel/peptides/opines) AND Nickel ABC transporter, ATP-binding protein NikD2 (TC 3.A.1.5.3) AND Nickel transport system permease protein nikB (TC 3.A.1.5.3) AND Nickel ABC transporter, periplasmic nickel-binding protein nikA2 (TC 3.A.1.5.3) AND Nickel ABC transporter, permease protein NikC (TC 3.A.1.5.3) AND ABC transporter, permease protein 2 (cluster 5, nickel/peptides/opines) AND Nickel ABC transporter, ATP-binding protein NikD (TC 3.A.1.5.3) AND Nickel transport system permease protein nikB2 (TC 3.A.1.5.3) AND Nickel transport ATP-binding protein nikD2 (TC 3.A.1.5.3) AND Nickel transport ATP-binding protein nikE (TC 3.A.1.5.3) AND ABC transporter, permease protein 1 (cluster 5, nickel/peptides/opines) AND Nickel transport system permease protein nikC2 (TC 3.A.1.5.3) AND Nickel transport ATP-binding protein nikD (TC 3.A.1.5.3) AND Nickel ABC transporter periplasmic component NikK AND Nickel ABC transporter, substrate-binding protein NikA2 (TC 3.A.1.5.3))
H+ [extracellular] + Guanosine [extracellular] <=> H+ [cytosol] + Guanosine [cytosol] (rxn05204; conditional)
  requires: Nucleoside permease nupG OR Nucleoside:H+ symporter:Major facilitator superfamily MFS_1 OR Nucleoside:H+ symporter:Major facilitator superfamily OR nucleoside:H+ symporter
H+ [extracellular] + Citrate [extracellular] <=> H+ [cytosol] + Citrate [cytosol] (rxn05211; conditional)
  requires: Citrate transporter OR L-malate or citrate/H+ symporter CimH (TC 2.A.24.2.4) OR Citrate-proton symporter OR Citrate/H+ symporter of CitMHS family
D-Glucose [extracellular] + H+ [cytosol] + D-Mannose [cytosol] <=> D-Glucose [cytosol] + H+ [extracellular] + D-Mannose [extracellular] (rxn05225; conditional)
  requires: Glucose/mannose:H+ symporter GlcP
D-Glucose [extracellular] + H+ [extracellular] => D-Glucose [cytosol] + H+ [cytosol] (rxn05573; conditional)
  requires: Glucose/mannose:H+ symporter GlcP OR Homolog of fucose/glucose/galactose permeases OR Glucose:proton symporter GlcU
H+ [extracellular] + L-Isoleucine [extracellular] <=> H+ [cytosol] + L-Isoleucine [cytosol] (rxn05244; conditional)
  requires: Branched-chain amino acid transport system carrier protein OR branched-chain amino acid transport
Phosphate [extracellular] + 3 Na+ [extracellular] => Phosphate [cytosol] + 3 Na+ [cytosol] (rxn05313; conditional)
  requires: Sodium-dependent phosphate transporter
H2O [cytosol] + ATP [cytosol] + Na+ [cytosol] => ADP [cytosol] + Phosphate [cytosol] + H+ [cytosol] + Na+ [extracellular] (rxn05622; conditional)
  requires: catalyses ATP-dependent electrogenic Na+ extrusion without mechanistically coupled H+ or K+ uptake
Ca2+ [cytosol] + H+ [extracellular] <=> Ca2+ [extracellular] + H+ [cytosol] (rxn05514; conditional)
  requires: Calcium/proton antiporter OR calcium/proton exchanger OR Inner membrane protein YrbG, predicted calcium/sodium:proton antiporter OR putative calcium/proton antiporter OR Ca2+/H+ antiporter OR calcium/proton antiporter, putative OR calcium/proton antiporter, CaCA family
H2O [cytosol] + ATP [cytosol] + Cd2+ [cytosol] => ADP [cytosol] + Phosphate [cytosol] + H+ [cytosol] + Cd2+ [extracellular] (rxn05516; conditional)
  requires: Lead, cadmium, zinc and mercury transporting ATPase (EC 3.6.3.3) (EC 3.6.3.5)
H+ [extracellular] + chromate [cytosol] <=> H+ [cytosol] + chromate [extracellular] (rxn05526; conditional)
  requires: Chromate transport protein
H+ [extracellular] + GABA [extracellular] <=> H+ [cytosol] + GABA [cytosol] (rxn05564; conditional)
  requires: gamma-aminobutyrate (GABA) permease
H+ [extracellular] + Galactose [extracellular] <=> H+ [cytosol] + Galactose [cytosol] (rxn05566; conditional)
  requires: Arabinose-proton symporter OR Homolog of fucose/glucose/galactose permeases OR Galactose-proton symport
H2O [cytosol] + ATP [cytosol] + LACT [extracellular] => ADP [cytosol] + Phosphate [cytosol] + H+ [cytosol] + LACT [cytosol] (rxn05598; conditional)
  requires: Predicted rhamnose oligosaccharide ABC transport system, permease component 2 AND Predicted rhamnose oligosaccharide ABC transport system, substrate-binding component AND Predicted rhamnose oligosaccharide ABC transport system, permease component
H+ [extracellular] + D-Mannose [extracellular] <=> H+ [cytosol] + D-Mannose [cytosol] (rxn05611; conditional)
  requires: Glucose/mannose:H+ symporter GlcP
H+ [extracellular] + L-Valine [extracellular] <=> H+ [cytosol] + L-Valine [cytosol] (rxn05669; conditional)
  requires: Branched-chain amino acid transport system carrier protein OR branched-chain amino acid transport
ATP + H2CO3 + Holo-[carboxylase] => ADP + Phosphate + H+ + Carboxybiotin-carboxyl-carrier protein (rxn06672; conditional)
  requires: Biotin-protein ligase (EC 6.3.4.15) AND Biotin carboxyl carrier protein of acetyl-CoA carboxylase AND Biotin operon repressor AND Biotin carboxylase of acetyl-CoA carboxylase (EC 6.3.4.14)
Acetyl-CoA + Carboxybiotin-carboxyl-carrier protein => Malonyl-CoA + Holo-[carboxylase] (rxn06673; conditional)
  requires: Acetyl-coenzyme A carboxyl transferase alpha chain (EC 6.4.1.2) AND Acetyl-coenzyme A carboxyl transferase beta chain (EC 6.4.1.2)
NAD + CoA + 2-Oxoglutarate => NADH + CO2 + Succinyl-CoA (rxn08094; conditional)
L-Serine + CDP-1,2-didodecanoylglycerol => CMP + 2 H+ + phosphatidylserine didodecanoyl (rxn09205; conditional)
  requires: CDP-diacylglycerol--serine O-phosphatidyltransferase (EC 2.7.8.8)
L-Serine + CDP-1,2-ditetradecanoylglycerol => CMP + 2 H+ + phosphatidylserine ditetradecanoyl (rxn09206; conditional)
  requires: CDP-diacylglycerol--serine O-phosphatidyltransferase (EC 2.7.8.8)
L-Serine + CDP-1,2-ditetradec-7-enoylglycerol => CMP + 2 H+ + phosphatidylserine ditetradec-7-enoyl (rxn09207; conditional)
  requires: CDP-diacylglycerol--serine O-phosphatidyltransferase (EC 2.7.8.8)
L-Serine + CDP-1,2-dihexadecanoylglycerol => CMP + 2 H+ + phosphatidylserine dihexadecanoyl (rxn09208; conditional)
  requires: CDP-diacylglycerol--serine O-phosphatidyltransferase (EC 2.7.8.8)
L-Serine + CDP-1,2-dihexadec-9-enoylglycerol => CMP + 2 H+ + phosphatidylserine dihexadec-9-enoyl (rxn09209; conditional)
  requires: CDP-diacylglycerol--serine O-phosphatidyltransferase (EC 2.7.8.8)
L-Serine + CDP-1,2-dioctadecanoylglycerol => CMP + 2 H+ + phosphatidylserine dioctadecanoyl (rxn09210; conditional)
  requires: CDP-diacylglycerol--serine O-phosphatidyltransferase (EC 2.7.8.8)
L-Serine + CDP-1,2-dioctadec-11-enoylglycerol => CMP + 2 H+ + phosphatidylserine dioctadec-11-enoyl (rxn09211; conditional)
  requires: CDP-diacylglycerol--serine O-phosphatidyltransferase (EC 2.7.8.8)
2-Oxoglutarate [cytosol] + L-Malate [extracellular] <=> 2-Oxoglutarate [extracellular] + L-Malate [cytosol] (rxn09699; conditional)
  requires: 2-oxoglutarate/malate translocator-like protein
Glycerol-3-phosphate + CDP-1,2-diisoheptadecanoylglycerol <=> CMP + Diisoheptadecanoylphosphatidylglycerophosphate (rxn10259; conditional)
  requires: CDP-diacylglycerol--glycerol-3-phosphate 3-phosphatidyltransferase (EC 2.7.8.5)
Glycerol-3-phosphate + CDP-1,2-dianteisoheptadecanoylglycerol <=> CMP + Dianteisoheptadecanoylphosphatidylglycerophosphate (rxn10260; conditional)
  requires: CDP-diacylglycerol--glycerol-3-phosphate 3-phosphatidyltransferase (EC 2.7.8.5)
Glycerol-3-phosphate + CDP-1,2-diisotetradecanoylglycerol <=> CMP + Diisotetradecanoylphosphatidylglycerophosphate (rxn10261; conditional)
  requires: CDP-diacylglycerol--glycerol-3-phosphate 3-phosphatidyltransferase (EC 2.7.8.5)
Glycerol-3-phosphate + CDP-1,2-diisopentadecanoylglycerol <=> CMP + Diisopentadecanoylphosphatidylglycerophosphate (rxn10262; conditional)
  requires: CDP-diacylglycerol--glycerol-3-phosphate 3-phosphatidyltransferase (EC 2.7.8.5)
Glycerol-3-phosphate + CDP-1,2-dianteisopentadecanoylglycerol <=> CMP + Dianteisopentadecanoylphosphatidylglycerophosphate (rxn10263; conditional)
  requires: CDP-diacylglycerol--glycerol-3-phosphate 3-phosphatidyltransferase (EC 2.7.8.5)
Glycerol-3-phosphate + CDP-1,2-diisohexadecanoylglycerol <=> CMP + Diisohexadecanoylphosphatidylglycerophosphate (rxn10264; conditional)
  requires: CDP-diacylglycerol--glycerol-3-phosphate 3-phosphatidyltransferase (EC 2.7.8.5)
H2O [cytosol] + ATP [cytosol] + Pb [cytosol] => ADP [cytosol] + Phosphate [cytosol] + H+ [cytosol] + Pb [extracellular] (rxn10344; conditional)
  requires: Lead, cadmium, zinc and mercury transporting ATPase (EC 3.6.3.3) (EC 3.6.3.5)
H+ [extracellular] + Citrate-Mg [extracellular] <=> H+ [cytosol] + Citrate-Mg [cytosol] (rxn10855; conditional)
  requires: Magnesium citrate secondary transporter
NH3 [extracellular] + K+ [cytosol] <=> NH3 [cytosol] + K+ [extracellular] (rxn10868; conditional)